# Viltolarsen (JAN/USAN)
KEGG drug D11528
Also called: Viltepso (TN)

Properties:
Formula: C244H381N113O88P20
Exact mass: 6921.3564
Mol weight: 6924.82
Type: Nucleotide Antisense oligonucleotide
Sequence: RNA, [P-deoxy-P-(dimethylamino) ](2′,3′-dideoxy-2′,3′-imino-2′,3′-seco) (2′a→5′) (C-C-m5U-C-C-G-G-m5U-m5U-C-m5U-G-A-A-G-G-m5U-G-m5U-m5U-C)

Efficacy:
Translation inhibitor

Diseases:
Duchenne muscular dystrophy (amenable to exon 53 skipping mutated)

Targets:
DMD* [HSA_VAR:1756v1] (pre-mRNA exon53)

Pathways of the targets:
Cytoskeleton in muscle cells (hsa04820)

Networks:
Cytoskeleton in muscle cells (nt06539)

Classification:
Anatomical Therapeutic Chemical (ATC) classification > M MUSCULO-SKELETAL SYSTEM > M09 OTHER DRUGS FOR DISORDERS OF THE MUSCULO-SKELETAL SYSTEM > M09A OTHER DRUGS FOR DISORDERS OF THE MUSCULO-SKELETAL SYSTEM > M09AX Other drugs for disorders of the musculo-skeletal system > M09AX12 Viltolarsen
USP drug classification > Genetic, Enzyme, or Protein Disorder: Replacement, Modifiers, Treatment > Viltolarsen
Therapeutic category of drugs in Japan > 1  Agents affecting nervous system and sensory organs > 19  Other agents affecting nervous system and sensory organs > 190  Other agents affecting nervous system and sensory organs > 1900  Other agents affecting nervous system and sensory organs
Target-based classification of drugs > Not elsewhere classified > Cellular process > Cytoskeleton > DMD* [HSA_VAR:1756v1]
New drug approvals in the USA [br08319.html] > New molecular entities and new therapeutic biological products
New drug approvals in Japan [br08318.html] > Drugs with new active ingredients
New drug approvals in the USA, Europe and Japan [br08328.html] > Approval dates by FDA, EMA and PMDA
Pharmacogenomic biomarkers [br08341.html] > Germline mutations in genetic disorder treatments

Comment:
Treatment of Duchenne muscular dystrophy
Therapeutic category: 1900
ATC code: M09AX12
Product: D11528<JP/US>

Cross-references:
CAS: 2055732-84-6
PubChem: 384585504
